Pathway figure: Mechanistic target of rapamycin (mTOR) complex 1 (mTORC1)-independent regulation of protein translation
Paper: Molecular regulation of human skeletal muscle protein synthesis in response to exercise and nutrients: a compass for overcoming age-related anabolic resistance. Nathan Hodson, et al. Am J Physiol Cell Physiol. 2019 Dec 1;317(6):C1061-C1078. PMC6962519, F3
Candidate Homo sapiens genes, from OCR of the figure and alias matching: TSC2, EEF2, RHEB, MTOR, DEPTOR

Caption: Mechanistic target of rapamycin (mTOR) complex 1 (mTORC1)-independent regulation of protein translation. The majority of mTORC1-independent mechanisms governing protein translation occur via the MAPK/ERK1/2 pathway. This pathway begins at the cell membrane with activation of Ras kinases via conversion of GDP to GTP. These RAS proteins then initiate a signaling cascade, culminating in phosphorylation and activation of ERK1/2, which will phosphorylate several downstream targets, the most predominant of which is p90 ribosomal protein S6 kinase (p90RSK). This kinase phosphorylates a set of substrates similar to ribosomal protein S6 kinase 1 (S6K1). ERK1/2 will also phosphorylate MAP kinase-interacting kinase 1 (MNK1), which elevates translation initiation through phosphorylation of eukaryotic initiation factor (eIF) 4G and eIF4E. rRNA transcription is also elevated in an ERK1/2-dependent fashion via phosphorylation of c-myc and upstream binding factor (UBF). Finally, ERK1/2 signaling may affect mTORC1 activation through phosphorylation of tuberous sclerosis complex 2 (TSC2), which is removed from mTORC1’s direct activator Rheb. eEF, eukaryotic elongation factor; FAK, focal adhesion kinase; P, phosphorylation; RAPTOR, regulatory-associated protein of mTOR; PRAS40, proline-rich AKT substrate of 40 kDa; DEPTOR, DEP domain-containing mTOR-interacting protein; GβL, mammalian lethal with SEC13 protein 8/G protein β-subunit-like.
